Text mining of the figure suggests these Homo sapiens genes: ATG16L1, NOD2, NFKB1

Caption: Figure 1. Proposed interaction of VIM, NOD2 and the autophagy pathway during the invasion of host cells by AIEC. VIM expressed on the surface of host cells acts as a receptor for AIEC. The interaction of VIM and NOD2 at the plasma membrane allows NOD2 to engage with pathogens and signal an appropriate inflammatory response (through NFKB1) and antimicrobial response (through recruitment of ATG16L1). Internalized pathogens are trafficked along the cytoskeletal network via the autophagy pathway to lysosomes for degradation.
Paper: A role for vimentin in Crohn disease. Paul Henderson, et al. Autophagy. 2012 Nov 1;8(11):1695-1696. PMC3494605, F1
Pathway figure: A role for vimentin in Crohn disease
